S-pentachlorobuta-1,3-dien-yl-cysteine
Rattus norvegicus, Comparative Toxicogenomics Database, MeSH C039330

S-pentachlorobuta-1,3-dien-yl-cysteine results in decreased activity of protein:
- Dld (PMID 2360207)

Interactions in context:
- hexachlorobutadiene affects the reaction [S-pentachlorobuta-1,3-dien-yl-cysteine results in decreased activity of DLD protein] (PMID 2360207)
